Reaction: Phenylethyl alcohol + NAD(+) = NADH + 2-phenylacetaldehyde
Not balanced or not checked.
Compounds:
- Phenylethyl alcohol (MNXM1093929; biggM:pea)
- NAD(+) (MNXM8; chebi:57540), C21H26N7O14P2, charge -1, SMILES NC(=O)C1=CC=C[N+]([C@@H]2O[C@H](COP(=O)([O-])OP(=O)([O-])OC[C@H]3O[C@@H](N4C=NC5=C4N=CN=C5N)[C@H](O)[C@@H]3O)[C@@H](O)[C@H]2O)=C1
- NADH (MNXM10; chebi:57945), C21H27N7O14P2, charge -2, SMILES NC(=O)C1=CN([C@@H]2O[C@H](COP(=O)([O-])OP(=O)([O-])OC[C@H]3O[C@@H](N4C=NC5=C4N=CN=C5N)[C@H](O)[C@@H]3O)[C@@H](O)[C@H]2O)C=CC1
- 2-phenylacetaldehyde (MNXM473; chebi:16424), C8H8O, charge 0, SMILES O=CCC1=CC=CC=C1

The same reaction in each source database:
- BiGG: Nicotinamide adenine dinucleotide + Phenylethyl alcohol = H+ + Nicotinamide adenine dinucleotide - reduced + Phenylacetaldehyde

Names: Aryl alcohol dehydrogenase

Source identifiers: BiGG AALDH
MetaNetX MNXR154175
